Pathway figure: Tipping-point for apoptosis following dual inhibition of HER2 signaling network by T-DM1 plus GDC-0980 maximizes anti-tumor efficacy
Paper: A tipping-point for apoptosis following dual inhibition of HER2 signaling network by T-DM1 plus GDC-0980 maximizes anti-tumor efficacy. Nandini Dey, et al. Am J Cancer Res. 2021;11(6):2867-2892. PMC8263639, F6
Possible Homo sapiens genes, matched automatically to the figure's text: GRB2, GAB1, PTEN, TSC2, TSC1, RHEB, XIAP, RICTOR, BAD, BCL2, GSK3B, MCL1

Caption: Homo or hetero dimerization of HER2 and HER3 (HER2:HER2 or HER2:HER3) and its downstream RAS-RAF-MEK or PI3K-AKT-mTOR signaling pathway: Activated AKT following stimulation of PI3K pathway drives mTOR-mediated CAP-dependent mRNA translation and also downregulates apoptosis via GSK3beta-BIM, XIAP-caspase and BAD-BCL2 pathways. mTOR regulates HIF1alpha translation, which eventually controls HIF1alpha-VEGF mediated tumor angiogenesis. RAS-RAF-MEK-ERK pathway regulates key signaling for tumorigenesis via protein translation, and cell survival/proliferation. Various targeted inhibitors of HER2 and PI3K-mTORC1/2 such as trastuzumab/T-DM1 and GDC-0980 respectively are presented.
